MNXR201231: reaction in the MetaNetX namespace

Reaction: D-glucose (MNXM1364061) + a (Z)-N-(sulfonatooxy)alkenimidothioate (MNXM1561014) = a (Z)-alkenyl glucosinolate (MNXM1561020) + H2O (WATER)
Not balanced or not checked.
Compounds:
- D-glucose (MNXM1364061; chebi:4167), C6H12O6, charge 0, SMILES OC[C@H]1OC(O)[C@H](O)[C@@H](O)[C@@H]1O
- a (Z)-N-(sulfonatooxy)alkenimidothioate (MNXM1561014; chebi:183084), C3H3NO4S2*, charge -2, SMILES C=C[*]/C([S-])=N/OS(=O)(=O)[O-]
- a (Z)-alkenyl glucosinolate (MNXM1561020; chebi:183099), C9H14NO9S2*, charge -1, SMILES C=C[*]/C(=N/OS(=O)(=O)[O-])S[C@@H]1O[C@H](CO)[C@@H](O)[C@H](O)[C@H]1O
- H2O (WATER; mnx:WATER), H2O, charge 0, SMILES [H]O[H]

The same reaction in each source database:
- Rhea 69224: a (Z)-alkenyl glucosinolate + H2O = a (Z)-N-(sulfonatooxy)alkenimidothioate + D-glucose + H(+)
